Melitten
Homo sapiens, Comparative Toxicogenomics Database, MeSH D008555

Melitten results in decreased expression of protein:
- BCL2, BIRC3, NOS2, PLA2G4A, PTGS2, XIAP (PMID 21456063)
- CCND1, CDK4, GLI1, MECP2, SHH (PMID 26189965)
- KDR, VEGFA (PMID 23110475)
- CASP3 (PMID 34375656)
- ICAM1 (PMID 12697458)

Melitten results in increased expression of protein:
- ACTB, BAK1, VDAC1 (PMID 34375656)
- IL18, IL1B (PMID 22973906)
- BAX (PMID 22027265)
- FAS (PMID 16974113)
- PTCH1 (PMID 26189965)
- PTGS2 (PMID 17579088)

Melitten results in increased expression of mRNA:
- TNFRSF10A, TNFRSF21, TNFRSF25 (PMID 22027265)
- CXCL8, PTGS2 (PMID 17579088)
- GAPLINC, XIST (PMID 34375656)
- FAS (PMID 17854560)

Melitten results in decreased expression of mRNA:
- FGF2, VEGFA (PMID 18076793)
- H19 (PMID 34375656)
- MECP2 (PMID 26189965)

Melitten results in decreased phosphorylation of protein:
- JAK2, STAT3 (PMID 22027265)
- MAPK1, MAPK3 (PMID 23110475)

Melitten results in increased activity of protein:
- EGFR, P2RX7 (PMID 22613720)
- ALOX5 (PMID 18475477)

Melitten analog results in increased expression of mRNA:
- BAX, CASP3, CASP9 (PMID 29387245)

Melitten analog results in increased expression of protein:
- BAX, CASP3, CASP9 (PMID 29387245)

Melitten results in increased expression of protein modified form:
- CASP3, CASP8 (PMID 22027265)

Melitten results in increased secretion of protein:
- CDH1, TGFA (PMID 22613720)

Melitten results in increased phosphorylation of protein:
- MAPK1, MAPK3 (PMID 22613720)

Melitten results in decreased localization of protein:
- NFKB1, RELA (PMID 21456063)

Melitten analog results in decreased expression of mRNA:
- BCL2 (PMID 29387245)

Melitten analog results in decreased expression of protein:
- BCL2 (PMID 29387245)

Melitten affects the expression of mRNA:
- MALAT1 (PMID 34375656)

Melitten results in decreased activity of protein:
- RAC1 (PMID 18506888)

Melitten results in increased localization of protein:
- SLC6A3 (PMID 20969853)

Interactions in context:
- Melitten results in increased cleavage of and results in increased activity of ADAM10 protein (PMID 22613720)
- Melitten results in increased cleavage of and results in increased activity of ADAM17 protein (PMID 22613720)
- AIM2 protein promotes the reaction [Melitten results in increased expression of IL18 protein] (PMID 22973906)
- AIM2 protein promotes the reaction [Melitten results in increased expression of IL1B protein] (PMID 22973906)
- Melitten inhibits the reaction [TNF protein results in increased phosphorylation of AKT1 protein] (PMID 22926441)
- Melitten results in increased cleavage of and results in increased activity of CASP3 protein (PMID 21456063)
- Melitten results in increased cleavage of and results in increased activity of CASP9 protein (PMID 21456063)
- GNRH1 protein results in increased susceptibility to [Melitten binds to CGB3 protein] (PMID 19261682)
- LHCGR protein results in increased susceptibility to [Melitten binds to CGB3 protein] (PMID 19261682)
- Melitten inhibits the reaction [Lipopolysaccharides results in increased phosphorylation of and results in increased activity of CHUK protein] (PMID 17067557)
- Melitten inhibits the reaction [Nitroprusside results in increased phosphorylation of and results in increased activity of CHUK protein] (PMID 17067557)
- [Melitten inhibits the reaction [Nitroprusside results in increased phosphorylation of CHUK protein]] which results in decreased localization of NFKB1 protein (PMID 17067557)
- Melitten inhibits the reaction [Spiperone binds to DRD2 protein] (PMID 20969853)
- Melitten inhibits the reaction [HTR1A protein inhibits the reaction [Colforsin results in increased abundance of Cyclic AMP]] (PMID 11356925)
- Melitten inhibits the reaction [Nitroprusside results in increased activity of IKBKB protein] (PMID 17067557)
- Melitten inhibits the reaction [Tetradecanoylphorbol Acetate results in increased localization of JUN protein] (PMID 20082219)
- Melitten inhibits the reaction [Tetradecanoylphorbol Acetate results in increased phosphorylation of and results in increased activity of MAPK1 protein] (PMID 20082219)
- Melitten inhibits the reaction [TNF protein results in increased phosphorylation of MAPK1 protein] (PMID 22926441)
- Melitten results in increased phosphorylation of and results in increased activity of MAPK1 protein (PMID 17579088)
- Melitten inhibits the reaction [Tetradecanoylphorbol Acetate results in increased phosphorylation of and results in increased activity of MAPK3 protein] (PMID 20082219)
- Melitten inhibits the reaction [TNF protein results in increased phosphorylation of MAPK3 protein] (PMID 22926441)
- Melitten results in increased phosphorylation of and results in increased activity of MAPK3 protein (PMID 17579088)
- Melitten inhibits the reaction [TNF protein results in increased secretion of MMP2 protein] (PMID 22926441)
- Melitten inhibits the reaction [Lipopolysaccharides results in increased expression of MMP3 protein] (PMID 17303203)
- Melitten inhibits the reaction [Tetradecanoylphorbol Acetate results in increased expression of and results in increased activity of MMP9 protein] (PMID 19969058)
- Melitten inhibits the reaction [Tetradecanoylphorbol Acetate results in increased expression of and results in increased secretion of MMP9 protein] (PMID 20082219)
- Melitten inhibits the reaction [Tetradecanoylphorbol Acetate results in increased expression of MMP9 mRNA] (PMID 20082219)
- Melitten inhibits the reaction [TNF protein results in increased expression of MMP9 mRNA] (PMID 22926441)
- Melitten inhibits the reaction [TNF protein results in increased expression of MMP9 protein] (PMID 22926441)
- Melitten inhibits the reaction [TNF protein results in increased secretion of MMP9 protein] (PMID 22926441)
- Melitten inhibits the reaction [Lipopolysaccharides results in increased localization of and results in increased activity of NFKB1 protein] (PMID 15529353)
- Melitten inhibits the reaction [Lipopolysaccharides results in increased localization of NFKB1 protein] (PMID 18507870)
- Melitten inhibits the reaction [Nitroprusside results in increased localization of NFKB1 protein] (PMID 18507870)
- [Melitten inhibits the reaction [Nitroprusside results in increased phosphorylation of NFKBIA protein]] which results in decreased localization of NFKB1 protein (PMID 17067557)
- pyrazolanthrone inhibits the reaction [Melitten inhibits the reaction [Lipopolysaccharides results in increased localization of NFKB1 protein]] (PMID 18507870)
- pyrazolanthrone inhibits the reaction [Melitten inhibits the reaction [Nitroprusside results in increased localization of NFKB1 protein]] (PMID 18507870)
- Melitten inhibits the reaction [Lipopolysaccharides results in increased phosphorylation of NFKBIA protein] (PMID 15529353, 17067557, 18507870)
- Melitten inhibits the reaction [Nitroprusside results in increased phosphorylation of NFKBIA protein] (PMID 17067557, 18507870)
- Melitten inhibits the reaction [TNF protein results in increased degradation of NFKBIA protein] (PMID 22926441)
- Melitten inhibits the reaction [TNF protein results in increased phosphorylation of NFKBIA protein] (PMID 17067557)
- pyrazolanthrone inhibits the reaction [Melitten inhibits the reaction [Lipopolysaccharides results in increased phosphorylation of NFKBIA protein]] (PMID 18507870)
- pyrazolanthrone inhibits the reaction [Melitten inhibits the reaction [Nitroprusside results in increased phosphorylation of NFKBIA protein]] (PMID 18507870)
- Melitten inhibits the reaction [[Lipopolysaccharides results in increased expression of NOS2 protein] which results in increased chemical synthesis of Nitric Oxide] (PMID 15529353)
- Melitten inhibits the reaction [[Nitroprusside results in increased expression of NOS2 protein] which results in increased chemical synthesis of Nitric Oxide] (PMID 17067557)
- P2RX7 protein results in increased susceptibility to Melitten (PMID 22613720)
- Melitten inhibits the reaction [[Lipopolysaccharides results in increased expression of PTGS2 protein] which results in increased chemical synthesis of Dinoprostone] (PMID 15529353)
- Melitten inhibits the reaction [[Nitroprusside results in increased expression of PTGS2 protein] which results in increased chemical synthesis of Dinoprostone] (PMID 17067557)
- [Melitten results in decreased expression of PTGS2 protein] which results in decreased chemical synthesis of Dinoprostone (PMID 23110475)
- SB 203580 inhibits the reaction [Melitten results in decreased expression of PTGS2 protein] (PMID 23110475)
- Melitten results in decreased localization of [RAB11A protein co-treated with RAB5A protein] (PMID 22683840)
- Melitten results in increased localization of [SLC6A3 protein co-treated with RAB5A protein] (PMID 22683840)
- Melitten inhibits the reaction [Lipopolysaccharides results in increased localization of RELA protein] (PMID 18507870)
- Melitten inhibits the reaction [Nitroprusside results in increased localization of RELA protein] (PMID 18507870)
- Melitten inhibits the reaction [Tetradecanoylphorbol Acetate results in increased localization of RELA protein] (PMID 20082219)
- Melitten inhibits the reaction [TNF protein affects the localization of RELA protein] (PMID 22926441)
- pyrazolanthrone inhibits the reaction [Melitten inhibits the reaction [Lipopolysaccharides results in increased localization of RELA protein]] (PMID 18507870)
- pyrazolanthrone inhibits the reaction [Melitten inhibits the reaction [Nitroprusside results in increased localization of RELA protein]] (PMID 18507870)
- Cocaine inhibits the reaction [Melitten results in increased localization of SLC6A3 protein] (PMID 20969853, 22683840)
- Melitten inhibits the reaction [2beta-carbomethoxy-3beta-(4-iodophenyl)tropane binds to SLC6A3 protein] (PMID 20969853)
- Melitten inhibits the reaction [SLC6A3 protein results in increased uptake of Dopamine] (PMID 20969853)
- TNFRSF10A protein affects the reaction [Melitten results in decreased phosphorylation of STAT3 protein] (PMID 22027265)
- TNFRSF21 protein affects the reaction [Melitten results in decreased phosphorylation of STAT3 protein] (PMID 22027265)
- TNFRSF25 protein affects the reaction [Melitten results in decreased phosphorylation of STAT3 protein] (PMID 22027265)
- TNFRSF10A protein affects the susceptibility to Melitten (PMID 22027265)
- TNFRSF21 protein affects the susceptibility to Melitten (PMID 22027265)
- TNFRSF25 protein affects the susceptibility to Melitten (PMID 22027265)
- SB 203580 inhibits the reaction [Melitten results in decreased expression of VEGFA protein] (PMID 23110475)

Effects on cell and tissue processes:
- Melitten results in increased apoptotic process, in Brain, Cell Line, Tumor (PMID 34375656)
- Melitten results in decreased cell population proliferation, in Osteoblasts, Cell Line, Tumor (PMID 10449625)
- Melitten results in decreased cellular metabolic process, in Brain, Cell Line, Tumor (PMID 34375656)
- Melitten results in decreased cellular metabolic process, in Blood Cells (PMID 34375656)
- [Temozolomide co-treated with Melitten] results in decreased cellular metabolic process, in Brain, Cell Line, Tumor (PMID 34375656)
- Melitten analog results in increased negative regulation of cell population proliferation, in Thyroid Gland, Cell Line, Tumor (PMID 29387245)
- Melitten results in increased negative regulation of mitotic cell cycle, in Hepatocytes, Cell Line, Tumor (PMID 26189965)
- Melitten analog results in increased positive regulation of apoptotic process, in Thyroid Gland, Cell Line, Tumor (PMID 29387245)
- Melitten results in increased positive regulation of apoptotic process, in Bone Marrow, Epithelial Cells, Cell Line (PMID 37678661)
- Melitten results in decreased positive regulation of cell population proliferation, in Hepatocytes, Cell Line, Tumor (PMID 26189965)
- Melitten results in decreased positive regulation of intestinal epithelial structure maintenance, in Caco-2 Cells (PMID 28652201)
- Melitten results in increased positive regulation of reactive oxygen species biosynthetic process, in Bone Marrow, Epithelial Cells, Cell Line (PMID 37678661)
